Target: TMEM130
Organism: Homo sapiens
Identifier: Q8N3G9
Protein name: Transmembrane protein 130

Regulation collected from pathway and interaction resources:
AR (Androgen receptor) regulates transcription of TMEM130 [HTRIdb; PMID 20610535]
FOXP3 (Forkhead box protein P3) regulates transcription of TMEM130 [HTRIdb; PMID 20554955]

Intercellular roles and location: intracellular, transmembrane, transmembrane predicted